Khdc4 (MGI:MGI:1921450)
Organism: Mus musculus
Type: Gene Ontology causal activity model

Annotated activities:
- Khdc4 has RNA binding; input Six3os1 [direct assay: PMID 21936910]